MNXR105547: Amino Acid-Polyamine-Organocation (APC)

Reaction: L-valine (MNXM199) [side 1] + L-serine (MNXM737787) [side 2] = L-valine (MNXM199) [side 2] + L-serine (MNXM737787) [side 1]
Mass and charge balanced. Transport between compartments.
EC numbers: 2.A.3.8.1

The same reaction in each source database:
- BiGG r1593 (Amino Acid-Polyamine-Organocation (APC)): L-Serine [cytosol] + L-Valine [extracellular] = L-Valine [cytosol] + L-Serine [extracellular]
- VMH r1593: L-serine [extracellular] + L-valine [cytosol] => L-serine [cytosol] + L-valine [extracellular]
